Causal activity model. Organism: Danio rerio.

1. activity of add3a [mutant phenotype: PMID 41589307]
   is causally upstream of or within intrahepatic bile duct development [mutant phenotype: PMID 41589307]

Gene products: add3a

Model: Intrahepatic bile duct development enabled by add3a Drer